Pathway: Cofactor biosynthesis
Organism: Methanococcus maripaludis (strain C7 / ATCC BAA-1331)

Class: Cofactor biosynthesis

Member: Iron-guanylylpyridinol cofactor biosynthesis protein HcgF, gene hcgF (MmarC7_0182), UniProt A6VFM6, EC 2.3.1.-
  guanylylpyridinol-AMP + L-cysteinyl-[protein] => S-guanylylpyridinol-L-cysteinyl-[protein] + AMP + H(+) [RHEA:85899]
  Evidence for the pathway: by sequence model
